Curated chemical-gene interactions, Comparative Toxicogenomics Database
Organism: Rattus norvegicus

The compound metabolite results in decreased activity of protein:
- Acmsd (PMID 12224625)

The compound results in decreased expression of protein:
- Cat (PMID 28425350)

The compound results in increased activity of protein:
- Gpt (PMID 28425350)

Interactions in context:
- the compound promotes the reaction [SLC22A12 protein affects the transport of Uric Acid] (PMID 21074513)

Effects on cell and tissue processes:
- the compound affects amino acid biosynthetic process, in Serum (PMID 28425350)
- [the compound affects amino acid biosynthetic process] which results in decreased abundance of Glutamic Acid, in Serum (PMID 28425350)
- [the compound affects amino acid biosynthetic process] which results in decreased abundance of Glycine, in Serum (PMID 28425350)
- [the compound affects amino acid biosynthetic process] which results in decreased abundance of Valine, in Serum (PMID 28425350)
- [the compound affects amino acid biosynthetic process] which results in increased abundance of Glutamine, in Serum (PMID 28425350)
- the compound affects choline metabolic process, in Serum (PMID 28425350)
- [the compound affects choline metabolic process] which affects the abundance of Choline, in Serum (PMID 28425350)
- the compound affects citrate metabolic process, in Serum (PMID 28425350)
- [the compound affects citrate metabolic process] which results in increased abundance of Citric Acid, in Serum (PMID 28425350)
- the compound affects glucose metabolic process, in Serum (PMID 28425350)
- [the compound affects glucose metabolic process] which results in increased abundance of Glucose, in Serum (PMID 28425350)
- the compound affects glutathione metabolic process, in Liver (PMID 28425350)
- [the compound affects glutathione metabolic process] which results in decreased abundance of Glutathione, in Liver (PMID 28425350)
- the compound affects glycoprotein metabolic process, in Serum (PMID 28425350)
- the compound affects heme catabolic process, in Liver (PMID 28425350)
- [the compound affects heme catabolic process] which results in increased abundance of Bilirubin, in Liver (PMID 28425350)
- the compound affects hemoglobin metabolic process, in Liver (PMID 28425350)
- [the compound affects hemoglobin metabolic process] which results in increased abundance of Biliverdine, in Liver (PMID 28425350)
- the compound results in increased L-aspartate:2-oxoglutarate aminotransferase activity, in Liver (PMID 28425350)
- the compound affects lipid catabolic process, in Liver (PMID 28425350)
- [the compound affects lipid catabolic process] which results in increased abundance of Malondialdehyde, in Liver (PMID 28425350)
- the compound results in increased protein oxidation, in Liver (PMID 28425350)
- the compound affects pyruvate metabolic process, in Serum (PMID 28425350)
- [the compound affects pyruvate metabolic process] which results in increased abundance of Pyruvic Acid, in Serum (PMID 28425350)

Compound: pyrazinoic acid (MeSH C005296)
